Curated chemical-gene interactions, Comparative Toxicogenomics Database
Organism: organism not stated

Interactions in context:
- the compound binds to and results in decreased activity of RARA protein (PMID 16085646, 16872382, 20695457)

Compound: Ro 41-5253 (MeSH C084904)
